Organism: Streptococcus agalactiae serotype III (strain NEM316)

Sub-pathway: D-glyceraldehyde 3-phosphate and glycerone phosphate from D-tagatose 6-phosphate
Step 1 of 2: Tagatose-6-phosphate kinase 1, gene lacC1 (gbs1334), UniProt Q8E4R7, EC 2.7.1.144
  D-tagatofuranose 6-phosphate + ATP = D-tagatofuranose 1,6-bisphosphate + ADP + H(+) [RHEA:12420]
  Evidence for the pathway: by sequence model
Step 1 of 2: Tagatose-6-phosphate kinase 2, gene lacC2 (gbs1916), UniProt Q8E346, EC 2.7.1.144
  D-tagatofuranose 6-phosphate + ATP = D-tagatofuranose 1,6-bisphosphate + ADP + H(+) [RHEA:12420]
  Evidence for the pathway: by sequence model
Step 2 of 2: Tagatose 1,6-diphosphate aldolase 1, gene lacD1 (gbs1915), UniProt Q8E347, EC 4.1.2.40
  D-tagatofuranose 1,6-bisphosphate = D-glyceraldehyde 3-phosphate + dihydroxyacetone phosphate [RHEA:22948]
  Evidence for the pathway: by sequence model
Step 2 of 2: Tagatose 1,6-diphosphate aldolase 2, gene lacD2 (gbs1333), UniProt Q8E4R8, EC 4.1.2.40
  D-tagatofuranose 1,6-bisphosphate = D-glyceraldehyde 3-phosphate + dihydroxyacetone phosphate [RHEA:22948]

Pathway: D-tagatose 6-phosphate degradation (carbohydrate metabolism) in Streptococcus agalactiae serotype III (strain NEM316).
